Transcription factor: PRDM16 (PR/SET domain 16)
Species: Homo sapiens
Database: CollecTRI
Content: signed transcription factor to target gene interactions collected from curated and text-mined resources

Activated targets (1):
- DIO2 (iodothyronine deiodinase 2): GEREDB; PMID 17618855

Targets with no sign in the literature, counted as activated by default (5):
- CLC (Charcot-Leyden crystal galectin): ExTRI; PMID 2677667
- PPARGC1A (PPARG coactivator 1 alpha): ExTRI, NTNU curated; PMID 22033933
- HGF (hepatocyte growth factor): ExTRI; PMID 20835244
- CSF3 (colony stimulating factor 3): ExTRI; PMID 12816872
- PRDM16 (PR/SET domain 16): ExTRI; PMID 22033933, 25082879
